Automatic matches of the figure's words to Homo sapiens gene names (unchecked): TNF, TRADD, TRAF2, NOD2, FADD, XIAP

Caption: XIAP is an inhibitor of caspases 3, 7, and 9, which allows it to block both mitochondrial and death receptor mediated cell killing. By serving as an E3 ligase for RIP2, XIAP is a critical mediator of NOD2/RIP2 inflammatory signaling. Consequently, XIAP selective antagonists can efficiently inhibit NOD2 pathway.
Paper: XIAP at the crossroads of cell death and inflammation. Domagoj Vucic. Oncotarget. 2018 Jun 8;9(44):27319-27320. PMC6007953, Figure 1
Pathway figure: XIAP regulates apoptotic and inflammatory signaling pathways
